Curated chemical-gene interactions, Comparative Toxicogenomics Database (part 40 of 72)
Organism: Homo sapiens

- [Air Pollutants results in increased abundance of the compound] which results in decreased expression of NLRP3 mRNA (PMID 38698414)
- [Air Pollutants results in increased abundance of the compound] which results in increased expression of NLRP3 protein (PMID 35795853)
- N-(1,2,3,5,6,7-hexahydro-S-indacen-4-ylcarbamoyl)-4-(2-hydroxy-2-propanyl)-2-furansulfonamide inhibits the reaction [the compound results in increased expression of NLRP3 protein] (PMID 32996690, 33159583)
- NOTCH1 protein affects the reaction [the compound results in increased expression of NLRP3 protein] (PMID 33159583)
- [Peanut Oil results in increased abundance of the compound] which results in increased expression of NLRP3 mRNA (PMID 30878009)
- [Peanut Oil results in increased abundance of the compound] which results in increased expression of NLRP3 protein (PMID 30878009)
- peoniflorin inhibits the reaction [the compound results in increased expression of NLRP3 protein] (PMID 38705442)
- salvianolic acid B inhibits the reaction [[Air Pollutants results in increased abundance of the compound] which results in increased expression of NLRP3 protein] (PMID 35795853)
- ST2825 inhibits the reaction [[Air Pollutants results in increased abundance of the compound] which results in increased expression of NLRP3 protein] (PMID 35795853)
- [Vehicle Emissions results in increased abundance of the compound] which affects the expression of NLRP3 mRNA (PMID 29692198)
- [Air Pollutants results in increased abundance of the compound] which results in increased expression of NLRP6 mRNA (PMID 37586242)
- [Air Pollutants results in increased abundance of the compound] which results in decreased expression of NMB mRNA (PMID 38156290)
- [Air Pollutants results in increased abundance of the compound] which results in decreased expression of NMD3 mRNA (PMID 37586242)
- [[Gasoline co-treated with 1-Butanol] results in increased abundance of [the compound co-treated with Polycyclic Aromatic Hydrocarbons]] which results in decreased expression of NME1 mRNA (PMID 29432896)
- [Air Pollutants results in increased abundance of the compound] which results in decreased expression of NME3 mRNA (PMID 38156290)
- [Air Pollutants results in increased abundance of the compound] which results in decreased expression of NME4 mRNA (PMID 38156290)
- [Air Pollutants results in increased abundance of the compound] which results in increased expression of NME5 mRNA (PMID 38156290)
- [Air Pollutants results in increased abundance of the compound] which results in decreased expression of NME6 mRNA (PMID 37586242)
- [Air Pollutants results in increased abundance of the compound] which results in decreased expression of NME7 mRNA (PMID 37586242)
- [Air Pollutants results in increased abundance of the compound] which results in decreased expression of NMNAT1 mRNA (PMID 37586242)
- [Air Pollutants results in increased abundance of the compound] which results in decreased expression of NMT2 mRNA (PMID 37586242)
- [Air Pollutants results in increased abundance of the compound] which results in decreased expression of NMU mRNA (PMID 38156290)
- [Air Pollutants results in increased abundance of the compound] which results in increased expression of NMUR1 mRNA (PMID 37586242)
- [Air Pollutants results in increased abundance of the compound] which results in decreased expression of NNMT mRNA (PMID 37586242, 38156290)
- [Air Pollutants results in increased abundance of the compound] which results in decreased expression of NOA1 mRNA (PMID 37586242)
- [Air Pollutants results in increased abundance of the compound] which results in decreased expression of NOC3L mRNA (PMID 37586242)
- [Air Pollutants results in increased abundance of the compound] which results in decreased expression of NOC4L mRNA (PMID 37586242)
- [Air Pollutants results in increased abundance of the compound] which results in decreased expression of NOG mRNA (PMID 32487172, 37586242)
- [Air Pollutants results in increased abundance of the compound] which results in decreased expression of NOL11 mRNA (PMID 37586242)
- [Vehicle Emissions results in increased abundance of the compound] which results in decreased expression of NOL3 mRNA (PMID 36877189)
- [[Gasoline co-treated with isobutyl alcohol] results in increased abundance of [the compound co-treated with Polycyclic Aromatic Hydrocarbons]] which results in decreased expression of NOL6 mRNA (PMID 29432896)
- [Air Pollutants results in increased abundance of the compound] which results in decreased expression of NOL7 mRNA (PMID 37586242)
- [Air Pollutants results in increased abundance of the compound] which results in decreased expression of NOL8 mRNA (PMID 37586242)
- [Vehicle Emissions results in increased abundance of the compound] which results in increased expression of NOLC1 mRNA (PMID 36877189)
- [Air Pollutants results in increased abundance of the compound] which results in decreased expression of NOM1 mRNA (PMID 37586242)
- [Vehicle Emissions results in increased abundance of the compound] which results in increased expression of NOMO3 mRNA (PMID 36877189)
- [Vehicle Emissions results in increased abundance of the compound] which results in decreased expression of NOP2 mRNA (PMID 36877189)
- [Air Pollutants results in increased abundance of the compound] which results in decreased expression of NOP58 mRNA (PMID 37586242)
- [Air Pollutants results in increased abundance of the compound] which results in decreased expression of NORAD mRNA (PMID 37586242)
- NOS2 gene SNP affects the susceptibility to [Air Pollutants results in increased abundance of the compound] (PMID 37386634)
- NOS2 gene SNP affects the susceptibility to the compound (PMID 22055874)
- [the compound results in increased abundance of Ammonium Compounds] which results in decreased methylation of NOS2 promoter (PMID 26372312)
- [[the compound results in increased abundance of Ammonium Compounds] which results in decreased methylation of NOS2 promoter] which results in increased abundance of Nitric Oxide (PMID 26372312)
- [the compound results in increased abundance of Carbon] which results in decreased methylation of NOS2 promoter (PMID 26372312)
- [[the compound results in increased abundance of Carbon] which results in decreased methylation of NOS2 promoter] which results in increased abundance of Nitric Oxide (PMID 26372312)
- [the compound results in increased abundance of Nitrates] which results in decreased methylation of NOS2 promoter (PMID 26372312)
- [[the compound results in increased abundance of Nitrates] which results in decreased methylation of NOS2 promoter] which results in increased abundance of Nitric Oxide (PMID 26372312)
- [Air Pollutants results in increased abundance of the compound] which results in increased expression of NOS3 mRNA (PMID 37586242)
- setanaxib inhibits the reaction [the compound results in decreased expression of NOS3 mRNA] (PMID 34708887)
- NOTCH1 protein affects the reaction [the compound results in decreased expression of OCLN protein] (PMID 33159583)
- NOTCH1 protein affects the reaction [the compound results in decreased expression of TJP1 protein] (PMID 33159583)
- [Vehicle Emissions results in increased abundance of the compound] which results in decreased expression of NOTCH2NLC mRNA (PMID 36877189)
- [Air Pollutants results in increased abundance of the compound analog] which results in decreased expression of NOTCH3 mRNA (PMID 38156290)
- [Air Pollutants results in increased abundance of the compound] which affects the methylation of NOTCH3 gene (PMID 29935799)
- Acetylcysteine inhibits the reaction [the compound results in increased expression of NOX4 mRNA] (PMID 24224404)
- Acetylcysteine inhibits the reaction [the compound results in increased expression of NOX4 protein] (PMID 24224404)
- [Air Pollutants results in increased abundance of the compound] which results in decreased expression of NOX4 mRNA (PMID 37586242)
- caffeic acid phenethyl ester inhibits the reaction [the compound results in increased expression of NOX4 mRNA] (PMID 24224404)
- caffeic acid phenethyl ester inhibits the reaction [the compound results in increased expression of NOX4 protein] (PMID 24224404)
- the compound results in increased expression of and results in increased activity of NOX4 protein (PMID 17449795)
- TLR3 protein affects the reaction [the compound results in increased expression of NOX4 mRNA] (PMID 35247710)
- [Air Pollutants results in increased abundance of the compound] which results in decreased expression of NOXA1 mRNA (PMID 38156290)
- [Air Pollutants results in increased abundance of the compound] which results in increased expression of NOXA1 mRNA (PMID 37586242)
- 2-methyl-2H-pyrazole-3-carboxylic acid (2-methyl-4-o-tolylazophenyl)amide inhibits the reaction [the compound results in decreased expression of NOXO1 mRNA] (PMID 28655636)
- [Air Pollutants results in increased abundance of the compound] which results in increased expression of NOXO1 mRNA (PMID 37586242)
- [Air Pollutants results in increased abundance of the compound] which results in increased expression of NPAS1 mRNA (PMID 37586242)
- [Air Pollutants results in increased abundance of the compound] which results in increased expression of NPBWR1 mRNA (PMID 37586242)
- [Air Pollutants results in increased abundance of the compound] which results in increased expression of NPC1 mRNA (PMID 38156290)
- [Air Pollutants results in increased abundance of the compound] which results in decreased expression of NPC2 mRNA (PMID 38156290)
- 2-methyl-2H-pyrazole-3-carboxylic acid (2-methyl-4-o-tolylazophenyl)amide inhibits the reaction [the compound results in increased expression of NPEPL1 mRNA] (PMID 28655636)
- [[Gasoline co-treated with 1-Butanol] results in increased abundance of [the compound co-treated with Polycyclic Aromatic Hydrocarbons]] which results in increased expression of NPEPL1 mRNA (PMID 29432896)
- [Air Pollutants results in increased abundance of the compound] which results in increased expression of NPEPPSP1 mRNA (PMID 37586242)
- [Air Pollutants results in increased abundance of the compound] which results in decreased expression of NPHP3 mRNA (PMID 37586242)
- [Air Pollutants results in increased abundance of the compound] which results in increased expression of NPIPA1 mRNA (PMID 37586242)
- [[Gasoline co-treated with 1-Butanol] results in increased abundance of [the compound co-treated with Polycyclic Aromatic Hydrocarbons]] which results in increased expression of NPIPA1 mRNA (PMID 29432896)
- [[Gasoline co-treated with Ethanol] results in increased abundance of [the compound co-treated with Polycyclic Aromatic Hydrocarbons]] which results in increased expression of NPIPA1 mRNA (PMID 29432896)
- [Gasoline results in increased abundance of [the compound co-treated with Polycyclic Aromatic Hydrocarbons]] which results in increased expression of NPIPA1 mRNA (PMID 29432896)
- [[Vehicle Emissions results in increased abundance of the compound] which co-treated with Allergens] results in decreased expression of NPIPA3 mRNA (PMID 38851342)
- [Vehicle Emissions results in increased abundance of the compound] which results in increased expression of NPIPA7 mRNA (PMID 36877189)
- [Vehicle Emissions results in increased abundance of the compound] which results in decreased expression of NPIPA9 mRNA (PMID 36877189)
- [[Gasoline co-treated with 1-Butanol] results in increased abundance of [the compound co-treated with Polycyclic Aromatic Hydrocarbons]] which results in increased expression of NPIPB11 mRNA (PMID 29432896)
- [[Gasoline co-treated with Ethanol] results in increased abundance of [the compound co-treated with Polycyclic Aromatic Hydrocarbons]] which results in increased expression of NPIPB11 mRNA (PMID 29432896)
- [Gasoline results in increased abundance of [the compound co-treated with Polycyclic Aromatic Hydrocarbons]] which results in increased expression of NPIPB11 mRNA (PMID 29432896)
- [Gasoline results in increased abundance of [the compound co-treated with Polycyclic Aromatic Hydrocarbons]] which results in increased expression of NPIPB12 mRNA (PMID 29432896)
- [Gasoline results in increased abundance of [the compound co-treated with Polycyclic Aromatic Hydrocarbons]] which results in increased expression of NPIPB13 mRNA (PMID 29432896)
- [[Gasoline co-treated with 1-Butanol] results in increased abundance of [the compound co-treated with Polycyclic Aromatic Hydrocarbons]] which results in increased expression of NPIPB2 mRNA (PMID 29432896)
- [[Gasoline co-treated with Ethanol] results in increased abundance of [the compound co-treated with Polycyclic Aromatic Hydrocarbons]] which results in increased expression of NPIPB2 mRNA (PMID 29432896)
- [Gasoline results in increased abundance of [the compound co-treated with Polycyclic Aromatic Hydrocarbons]] which results in increased expression of NPIPB2 mRNA (PMID 29432896)
- [Gasoline results in increased abundance of [the compound co-treated with Polycyclic Aromatic Hydrocarbons]] which results in increased expression of NPIPB3 mRNA (PMID 29432896)
- [[Gasoline co-treated with Ethanol] results in increased abundance of [the compound co-treated with Polycyclic Aromatic Hydrocarbons]] which results in increased expression of NPIPB8 mRNA (PMID 29432896)
- [Gasoline results in increased abundance of [the compound co-treated with Polycyclic Aromatic Hydrocarbons]] which results in increased expression of NPIPB8 mRNA (PMID 29432896)
- [[Gasoline co-treated with 1-Butanol] results in increased abundance of [the compound co-treated with Polycyclic Aromatic Hydrocarbons]] which results in increased expression of NPLOC4 mRNA (PMID 29432896)
- [[Gasoline co-treated with Ethanol] results in increased abundance of [the compound co-treated with Polycyclic Aromatic Hydrocarbons]] which results in increased expression of NPLOC4 mRNA (PMID 29432896)
- [Air Pollutants results in increased abundance of the compound] which results in decreased expression of NPM1 mRNA (PMID 37586242)
- [Air Pollutants results in increased abundance of the compound analog] which results in decreased expression of NPM1P30 mRNA (PMID 38156290)
- [Air Pollutants results in increased abundance of the compound] which results in decreased expression of NPM1P30 mRNA (PMID 38156290)
- [[Gasoline co-treated with 1-Butanol] results in increased abundance of [the compound co-treated with Polycyclic Aromatic Hydrocarbons]] which results in decreased expression of NPM1P35 mRNA (PMID 29432896)
- [[Gasoline co-treated with Ethanol] results in increased abundance of [the compound co-treated with Polycyclic Aromatic Hydrocarbons]] which results in decreased expression of NPM1P35 mRNA (PMID 29432896)
- [[Gasoline co-treated with isobutyl alcohol] results in increased abundance of [the compound co-treated with Polycyclic Aromatic Hydrocarbons]] which results in decreased expression of NPM3 mRNA (PMID 29432896)
- [Air Pollutants results in increased abundance of the compound] which results in increased expression of NPNT mRNA (PMID 37586242)
- [Air Pollutants results in increased abundance of the compound] which results in increased expression of NPPC mRNA (PMID 37586242)
- [Air Pollutants results in increased abundance of the compound] which results in increased expression of NPR1 mRNA (PMID 37586242)
- [Air Pollutants results in increased abundance of the compound analog] which results in decreased expression of NPR3 mRNA (PMID 38156290)
- [Air Pollutants results in increased abundance of the compound] which results in decreased expression of NPR3 mRNA (PMID 38156290)
- [Gasoline results in increased abundance of [the compound co-treated with Polycyclic Aromatic Hydrocarbons]] which results in decreased expression of NPR3 mRNA (PMID 29432896)
- [Air Pollutants results in increased abundance of the compound] which results in decreased expression of NPTN mRNA (PMID 37586242)
- [Air Pollutants results in increased abundance of the compound analog] which results in increased expression of NPTX1 mRNA (PMID 38156290)
- [Air Pollutants results in increased abundance of the compound] which results in increased expression of NPTX1 mRNA (PMID 32487172, 38156290)
- [[Gasoline co-treated with 1-Butanol] results in increased abundance of [the compound co-treated with Polycyclic Aromatic Hydrocarbons]] which results in increased expression of NPTX1 mRNA (PMID 29432896)
- [[Gasoline co-treated with Ethanol] results in increased abundance of [the compound co-treated with Polycyclic Aromatic Hydrocarbons]] which results in increased expression of NPTX1 mRNA (PMID 29432896)
- [[Gasoline co-treated with isobutyl alcohol] results in increased abundance of [the compound co-treated with Polycyclic Aromatic Hydrocarbons]] which results in increased expression of NPTX1 mRNA (PMID 29432896)
- [Gasoline results in increased abundance of [the compound co-treated with Polycyclic Aromatic Hydrocarbons]] which results in increased expression of NPTX1 mRNA (PMID 29432896)
- [Air Pollutants results in increased abundance of the compound] which results in increased expression of NPW mRNA (PMID 37586242)
- Acetylcysteine inhibits the reaction [the compound analog results in increased expression of NQO1 mRNA] (PMID 16920990)
- Acetylcysteine inhibits the reaction [the compound analog results in increased expression of NQO1 protein] (PMID 16920990)
- Acetylcysteine inhibits the reaction [the compound results in increased expression of NQO1 mRNA] (PMID 12730081)
- Acetylcysteine inhibits the reaction [[Vehicle Emissions results in increased abundance of the compound] which results in increased expression of NQO1 mRNA] (PMID 32525552)
- Acetylcysteine inhibits the reaction [[Vehicle Emissions results in increased abundance of the compound] which results in increased expression of NQO1 protein] (PMID 32525552)
- [Air Pollutants results in increased abundance of the compound analog] which results in increased expression of NQO1 mRNA (PMID 38156290)
- [Air Pollutants results in increased abundance of the compound] which results in decreased expression of NQO1 mRNA (PMID 37586242)
- [Air Pollutants results in increased abundance of the compound] which results in decreased expression of NQO1 protein (PMID 37263574)
- [Air Pollutants results in increased abundance of the compound] which results in increased activity of NQO1 protein (PMID 26419736)
- [Air Pollutants results in increased abundance of the compound] which results in increased expression of NQO1 mRNA (PMID 26419736, 29843032, 30758914)
- [Air Pollutants results in increased abundance of the compound] which results in increased expression of NQO1 protein (PMID 30758914)
- Ascorbic Acid inhibits the reaction [[Vehicle Emissions results in increased abundance of the compound] which results in increased expression of NQO1 mRNA] (PMID 32525552)
- EM703 inhibits the reaction [the compound results in increased expression of NQO1 mRNA] (PMID 23291319)
- Erythromycin inhibits the reaction [the compound results in increased expression of NQO1 mRNA] (PMID 23291319)
- [[Gasoline co-treated with 1-Butanol] results in increased abundance of [the compound co-treated with Polycyclic Aromatic Hydrocarbons]] which results in increased expression of NQO1 mRNA (PMID 29432896)
- oxidized-L-alpha-1-palmitoyl-2-arachidonoyl-sn-glycero-3-phosphorylcholine promotes the reaction [the compound affects the expression of NQO1 mRNA] (PMID 17655762)
- [the compound co-treated with Hydrocarbons] results in increased expression of NQO1 mRNA (PMID 34653646)
- the compound promotes the reaction [oxidized-L-alpha-1-palmitoyl-2-arachidonoyl-sn-glycero-3-phosphorylcholine affects the expression of NQO1 mRNA] (PMID 17655762)
- [the compound results in increased abundance of Iron] which results in increased expression of NQO1 mRNA (PMID 26419736)
- SB 203580 inhibits the reaction [the compound analog results in increased expression of NQO1 mRNA] (PMID 16920990)
- SB 203580 inhibits the reaction [the compound analog results in increased expression of NQO1 protein] (PMID 16920990)
- sulforaphane metabolite promotes the reaction [[Tobacco Smoke Pollution co-treated with the compound] results in increased expression of NQO1 mRNA] (PMID 32387680)
- sulforaphane promotes the reaction [[Tobacco Smoke Pollution co-treated with the compound] results in increased expression of NQO1 mRNA] (PMID 32387680)
- Thioctic Acid promotes the reaction [[Air Pollutants results in increased abundance of the compound] which results in increased expression of NQO1 mRNA] (PMID 30758914)
- Thioctic Acid promotes the reaction [[Air Pollutants results in increased abundance of the compound] which results in increased expression of NQO1 protein] (PMID 30758914)
- [Tobacco Smoke Pollution co-treated with the compound] results in increased expression of NQO1 mRNA (PMID 32387680)
- [Vehicle Emissions results in increased abundance of the compound] which results in decreased expression of NQO1 mRNA (PMID 36877189)
- [Vehicle Emissions results in increased abundance of the compound] which results in increased expression of NQO1 mRNA (PMID 32525552, 38156290)
- [Vehicle Emissions results in increased abundance of the compound] which results in increased expression of NQO1 protein (PMID 32525552)
- [Vitamin B 6 co-treated with Vitamin B 12 co-treated with Folic Acid] inhibits the reaction [[Air Pollutants results in increased abundance of the compound] which results in decreased expression of NQO1 protein] (PMID 37263574)
- [Air Pollutants results in increased abundance of the compound] which results in decreased expression of NQO2 mRNA (PMID 37586242)
- [Air Pollutants results in increased abundance of the compound] which results in increased expression of NR0B1 mRNA (PMID 38156290)
- [Air Pollutants results in increased abundance of the compound] which results in decreased expression of NR1D2 mRNA (PMID 37586242)
- [Air Pollutants results in increased abundance of the compound] which affects the methylation of and affects the expression of NR1I2 mRNA (PMID 33212358)
- [Air Pollutants results in increased abundance of the compound] which results in decreased expression of NR2F1 mRNA (PMID 38156290)
- [Air Pollutants results in increased abundance of the compound analog] which results in decreased expression of NR2F2 mRNA (PMID 38156290)
- [Air Pollutants results in increased abundance of the compound] which results in decreased expression of NR2F2 mRNA (PMID 38156290)
- NR2F2 gene SNP affects the susceptibility to [Air Pollutants results in increased abundance of the compound] (PMID 37567956)
- [Air Pollutants results in increased abundance of the compound] which results in increased expression of NR2F6 mRNA (PMID 37586242)
- [Air Pollutants results in increased abundance of the compound] which results in decreased expression of NR3C2 mRNA (PMID 37586242)
- [Air Pollutants results in increased abundance of the compound] which results in increased expression of NR3C2 mRNA (PMID 38156290)
- [Air Pollutants results in increased abundance of the compound] which results in increased expression of NR4A1 mRNA (PMID 37586242)
- [Air Pollutants results in increased abundance of the compound] which results in increased expression of NR4A3 mRNA (PMID 37586242)
- [Air Pollutants results in increased abundance of the compound] which results in decreased expression of NRAS mRNA (PMID 37586242)
- [Air Pollutants results in increased abundance of the compound] which results in decreased expression of NRBF2 mRNA (PMID 37586242)
- [Air Pollutants results in increased abundance of the compound] which results in increased expression of NRBP1 mRNA (PMID 37586242)
- [Air Pollutants results in increased abundance of the compound] which results in decreased expression of NRBP2 mRNA (PMID 38156290)
- [Air Pollutants results in increased abundance of the compound analog] which results in increased expression of NRCAM mRNA (PMID 38156290)
- [Air Pollutants results in increased abundance of the compound] which results in increased expression of NRCAM mRNA (PMID 38156290)
- [Vehicle Emissions results in increased abundance of the compound] which results in increased expression of NRCAM mRNA (PMID 38156290)
- [Air Pollutants results in increased abundance of the compound] which results in decreased expression of NREP mRNA (PMID 38156290)
- [Air Pollutants results in increased abundance of the compound analog] which results in increased expression of NRG1 mRNA (PMID 38156290)
- [Air Pollutants results in increased abundance of the compound] which results in increased expression of NRG1 mRNA (PMID 38156290)
- [[Gasoline co-treated with 1-Butanol] results in increased abundance of [the compound co-treated with Polycyclic Aromatic Hydrocarbons]] which results in increased expression of NRG1 mRNA (PMID 29432896)
- [Gasoline results in increased abundance of [the compound co-treated with Polycyclic Aromatic Hydrocarbons]] which results in increased expression of NRG1 mRNA (PMID 29432896)
- [Smoke results in increased abundance of the compound] which results in decreased expression of NRG1 mRNA (PMID 31944254)
- [Air Pollutants results in increased abundance of the compound analog] which results in decreased expression of NRGN mRNA (PMID 38156290)
- [Air Pollutants results in increased abundance of the compound] which results in decreased expression of NRGN mRNA (PMID 38200189)
- [Air Pollutants results in increased abundance of the compound] which results in decreased expression of NRIP1 mRNA (PMID 37586242)
- [Air Pollutants results in increased abundance of the compound] which results in decreased expression of NRIP3 mRNA (PMID 37586242)
- [Air Pollutants results in increased abundance of the compound] which results in decreased expression of NRM mRNA (PMID 38156290)
- [Air Pollutants results in increased abundance of the compound] which results in increased expression of NRN1 mRNA (PMID 37586242)
- [Vehicle Emissions results in increased abundance of the compound] which affects the expression of NRP2 mRNA (PMID 36877189)
- [Vehicle Emissions results in increased abundance of the compound] which results in decreased expression of NRSN2 mRNA (PMID 36877189)
- Acetylcysteine inhibits the reaction [the compound results in decreased expression of NRXN1 mRNA] (PMID 27624276)
- Acetylcysteine inhibits the reaction [the compound results in decreased expression of NRXN1 protein] (PMID 27624276)
- Acetylcysteine inhibits the reaction [the compound results in increased methylation of NRXN1 promoter] (PMID 27624276)
- Decitabine inhibits the reaction [the compound results in decreased expression of NRXN1 mRNA] (PMID 27624276)
- Decitabine inhibits the reaction [the compound results in decreased expression of NRXN1 protein] (PMID 27624276)
- Decitabine inhibits the reaction [the compound results in increased methylation of NRXN1 promoter] (PMID 27624276)
- Glutathione inhibits the reaction [the compound results in decreased expression of NRXN1 mRNA] (PMID 27624276)
- Glutathione inhibits the reaction [the compound results in decreased expression of NRXN1 protein] (PMID 27624276)
- Glutathione inhibits the reaction [the compound results in increased methylation of NRXN1 promoter] (PMID 27624276)
- S-Adenosylmethionine inhibits the reaction [the compound results in decreased expression of NRXN1 mRNA] (PMID 27624276)
- S-Adenosylmethionine inhibits the reaction [the compound results in decreased expression of NRXN1 protein] (PMID 27624276)
- S-Adenosylmethionine inhibits the reaction [the compound results in increased methylation of NRXN1 promoter] (PMID 27624276)
- [Air Pollutants results in increased abundance of the compound] which results in decreased expression of NSA2 mRNA (PMID 37586242)
- [[Gasoline co-treated with 1-Butanol] results in increased abundance of [the compound co-treated with Polycyclic Aromatic Hydrocarbons]] which results in decreased expression of NSDHL mRNA (PMID 29432896)
- [Gasoline results in increased abundance of [the compound co-treated with Polycyclic Aromatic Hydrocarbons]] which results in decreased expression of NSDHL mRNA (PMID 29432896)
- [[Gasoline co-treated with Ethanol] results in increased abundance of [the compound co-treated with Polycyclic Aromatic Hydrocarbons]] which results in decreased expression of NSL1 mRNA (PMID 29432896)
- [[Gasoline co-treated with isobutyl alcohol] results in increased abundance of [the compound co-treated with Polycyclic Aromatic Hydrocarbons]] which results in decreased expression of NSL1 mRNA (PMID 29432896)
- [Air Pollutants results in increased abundance of the compound analog] which results in increased expression of NSMAF mRNA (PMID 38156290)
- [Air Pollutants results in increased abundance of the compound] which results in increased expression of NSMAF mRNA (PMID 38156290)
- [Air Pollutants results in increased abundance of the compound] which results in decreased expression of NSMCE3 mRNA (PMID 37586242)
- [Air Pollutants results in increased abundance of the compound] which results in decreased expression of NSMF mRNA (PMID 38156290)
- [Vehicle Emissions results in increased abundance of the compound] which results in increased expression of NSRP1 mRNA (PMID 36877189)
- [Air Pollutants results in increased abundance of the compound] which results in increased expression of NSUN5 mRNA (PMID 38156290)
- [[Gasoline co-treated with 1-Butanol] results in increased abundance of [the compound co-treated with Polycyclic Aromatic Hydrocarbons]] which results in increased expression of NSUN5 mRNA (PMID 29432896)
- [[Gasoline co-treated with Ethanol] results in increased abundance of [the compound co-treated with Polycyclic Aromatic Hydrocarbons]] which results in increased expression of NSUN5 mRNA (PMID 29432896)
- [Air Pollutants results in increased abundance of the compound] which results in increased expression of NSUN5P1 mRNA (PMID 37586242)

Compound: Particulate Matter (MeSH D052638)
